Bisdemethoxycurcumin (cpd17840) in ModelSEED biochemistry

formula C19H16O4, charge 0; SMILES O=C(/C=C(O)/C=C/c1ccc(O)cc1)/C=C/c1ccc(O)cc1; InChIKey YXAKCQIIROBKOP-HSSGTREWSA-N

Synonyms: (1E,6E)-1,7-bis(4-hydroxyphenyl)hepta-1,6-diene-3,5-dione; 1,7-Bis(4-hydroxyphenyl)-1,6-Heptadiene-3,5-dione; Bis(4-hydroxycinnamoyl)methane; Bis(p-hydroxycinnamoyl)methane; Curcumin III; Didemethoxycurcumin

KEGG C17743; MetaCyc CPD-12188; ChEBI 71045

Formed in:
- H2O + 4-Coumaroyl-CoA + p-Coumaroyl-diketide-CoA <=> 2 CoA + CO2 + Bisdemethoxycurcumin (rxn14051, EC 2.3.1.-, 2.3.1.219)
- H2O + H+ + Malonyl-CoA + 2 4-Coumaroyl-CoA <=> 3 CoA + 2 CO2 + Bisdemethoxycurcumin (rxn40092, EC 2.3.1.211)
- H2O + H+ + Malonyl-CoA + 2 4-coumaroyl-CoA <=> 3 CoA + 2 CO2 + Bisdemethoxycurcumin (rxn50318)
- H2O + 4-coumaroyl-CoA + (4-coumaroyl)acetyl-CoA => 2 CoA + CO2 + Bisdemethoxycurcumin (rxn50346)
- H+ + 4-Coumaroyl-CoA + (4E)-5-(4-hydroxyphenyl)-3-oxopent-4-enoic acid <=> CoA + CO2 + Bisdemethoxycurcumin (rxn57029)
Consumed in:
- Bisdemethoxycurcumin => Demethoxycurcumin (rxn15799)